Pcdha8 (MGI:MGI:2681879)
Organism: Mus musculus
Type: Gene Ontology causal activity model

Annotated activities:
- Pcdha8 has no recorded molecular function [no data found: GO_REF:0000015]
Other statements:
- Pcdha8 (located in membrane) [direct assay: PMID 15347688]